unm_m569 (ZFIN:ZDB-GENE-070117-165)
Organism: Danio rerio
Type: Gene Ontology causal activity model

Annotated activities:
- ZDB-GENE-070117-165 acts causally upstream of or within ventricular system development [mutant phenotype: PMID 9007242]
- ZDB-GENE-070117-165 acts causally upstream of or within central nervous system maturation [mutant phenotype: PMID 9007242]